Elp2 (MGI:MGI:1889642)
Organism: Mus musculus
Type: Gene Ontology causal activity model

Annotated activities:
- Elp2 acts causally upstream of or within regulation of receptor signaling pathway via JAK-STAT [PMID 10954736]
- Elp2 has protein binding; input Stat3 [PMID 10954736]
- Elp2 has protein kinase binding [PMID 10954736]
Other statements:
- Elp2 (part of transcription elongation factor complex) [PMID 11714725]